Organism: Homo sapiens

Regulation collected from pathway and interaction resources:
- Signalling regulators without a cited paper, each activates [this gene product]: NEK4 [PhosphoNetworks, Wang]
- AR (Androgen receptor) regulates transcription of [this gene product] [HTRIdb; PMID 20610535]
- FOXP3 (Forkhead box protein P3) regulates transcription of [this gene product] [HTRIdb; PMID 20554955]
- Binding partners, no direction known: BANP [HINT, HuRI, IntAct; PMID 26871637, 31515488, 32296183]; CREB1 [SPIKE; PMID 20936779]; DAZAP2 [HuRI, IntAct; PMID 25416956, 32296183]; HGS [HuRI, IntAct; PMID 25416956, 32296183]; NFYC [HuRI, SPIKE; PMID 20936779]; NRF1 [HuRI, IntAct; PMID 27107012, 32296183]; PSIP1 [ELM, HINT; PMID 26245978, 29997176]; QRICH1 [HuRI, IntAct; PMID 27107012, 32296183]; RBPMS [HuRI, IntAct; PMID 27107012, 32296183]; ZBTB24 [HuRI, IntAct; PMID 25416956, 32296183]; ZXDC [HuRI, IntAct; PMID 29892012, 32296183]

Intercellular roles and location: intracellular

Target: POGZ
Identifier: Q7Z3K3
Protein name: Pogo transposable element with ZNF domain